L-alanyl-L-prolylglycine (cpd38994) in ModelSEED biochemistry

formula C10H17N3O4, charge 0; SMILES C[C@H]([NH3+])C(=O)N1CCC[C@H]1C(=O)NCC(=O)[O-]; InChIKey UGTHTQWIQKEDEH-BQBZGAKWSA-N

Synonyms: ({1-[(2S)-2-azaniumylpropanoyl]-L-prolyl}amino)acetate; A-P-G zwitterion; APG zwitterion; L-Ala-L-Pro-Gly zwitterion; L-alanyl-L-prolylglycine zwitterion; alanylprolylglycine zwitterion

ChEBI 155849

Formed in:
- H+ [outside] + L-alanyl-L-prolylglycine [outside] <=> H+ [inside] + L-alanyl-L-prolylglycine [inside] (rxn55683)